STAT3 (signal transducer and activator of transcription 3) (part 2 of 2)
Homo sapiens, CollecTRI

Content: signed transcription factor to target gene interactions collected from curated and text-mined resources

Activated targets, continued:
- MMP3: ExTRI, NTNU curated, TRRUST; PMID 17460772, 23967200
- TNFSF11: CytReg, ExTRI, GEREDB, NTNU curated; PMID 10996844, 17053039, 19880655, 19900478
- PRKCH: ExTRI (sign from the factor's usual mode); PMID 22120521
- SH2D1A: ExTRI, NTNU curated; PMID 10880233
- CXCL10: GEREDB; PMID 19616927
- FASN: GEREDB; PMID 19258740
- IL1RN (interleukin 1 receptor antagonist): CytReg, ExTRI, GEREDB, NTNU curated, SIGNOR, TRRUST; PMID 12051696, 15218058, 20032313
- SFTPB: ExTRI, GEREDB, NTNU curated; PMID 11788590, 15044588
- CHI3L1: ExTRI, NTNU curated, TFactS, TRRUST; PMID 16293640, 21953450
- MYOD1: SIGNOR; PMID 25194572
- KRT13: GEREDB; PMID 12865943
- SERPINB6: GEREDB; PMID 8636096
- NOX1: ExTRI, NTNU curated, TRRUST; PMID 19834108, 22120521
- PROK2: ExTRI, NTNU curated; PMID 22528488
- AKT1: ExTRI, GEREDB, NTNU curated, TRRUST; PMID 16007214, 16174774, 19911006, 20589831
- CCDC88A: ExTRI, NTNU curated; PMID 23066027
- CASP3 (caspase 3): SIGNOR; PMID 25787076
- CDH2: GEREDB; PMID 19088723
- IL13: CytReg; PMID 21398617
- TERT: ExTRI, NTNU curated, TRRUST; PMID 16061629, 17525530, 17615260, 18594176, 19649288, 20171193, 20723213, 22709411, 23158658
- CDH4: Pavlidis2021 (sign from the factor's usual mode); PMID 23295773
- WNT5A: GEREDB; PMID 17203201
- AHR (aryl hydrocarbon receptor): TFactS; PMID 16293640
- VIM: ExTRI, GEREDB, NTNU curated; PMID 14712222, 19088723
- ICOS: ExTRI, NTNU curated; PMID 21765024, 23923047
- CCNE1: ExTRI, GEREDB, NTNU curated; PMID 19010822, 19049964, 22583478
- FGG (fibrinogen gamma chain): ExTRI, NTNU curated, TRRUST; PMID 11460505, 17543500, 17956865, 7592638
- CHAT: GEREDB; PMID 17928813
- PNP: ExTRI, NTNU curated, TFactS; PMID 16293640
- SERPINA3: ExTRI, GEREDB, NTNU curated; PMID 17461989, 7619083, 8636096
- STEAP4 (STEAP4 metalloreductase): ExTRI, NTNU curated (sign from the factor's usual mode); PMID 20304921
- MMP7: ExTRI, NTNU curated, TRRUST; PMID 11774033, 11922392, 16494848, 18411043, 20939893
- HMGA2: Pavlidis2021 (sign from the factor's usual mode); PMID 23295773
- GGTA1: TFactS; PMID 16293640
- EIF6: HTRI (sign from the factor's usual mode); PMID 15451439
- TH: ExTRI (sign from the factor's usual mode); PMID 20493732
- PTEN: ExTRI, NTNU curated, TRRUST; PMID 19339266, 22055460
- NNMT: ExTRI, GEREDB, NTNU curated, TFactS; PMID 17922140
- IL1B: CytReg, GOA; PMID 17386941, 31886314
- SP1 (Sp1 transcription factor): ExTRI, GEREDB, NTNU curated; PMID 18769160
- TIMP1: ExTRI, GEREDB, NTNU curated, TRRUST; PMID 11918744, 15161657, 15920698, 16931573, 24036113, 8559663
- ENTPD1: ExTRI, NTNU curated; PMID 22406269
- SMAD1: TFactS; PMID 16293640
- PIK3R1: ExTRI, NTNU curated, TFactS; PMID 11733515, 15793565, 16293640, 23963458, 24218138
- AGRP: ExTRI, NTNU curated; PMID 16709597
- MCAT: ExTRI (sign from the factor's usual mode); PMID 23374901
- CDX2: ExTRI, NTNU curated (sign from the factor's usual mode); PMID 24953186
- SETD7: ExTRI (sign from the factor's usual mode); PMID 21098664
- SCGB3A1: GEREDB; PMID 18978304
- JAK3: ExTRI, NTNU curated; PMID 14976041, 16518416
- DNMT1: ExTRI, NTNU curated, TRRUST; PMID 16861352, 19339266, 19887607, 21944426, 23604529
- KLK3: ExTRI, NTNU curated; PMID 12111703
- MMP10: TRRUST (sign from the factor's usual mode); PMID 16205632
- ECEL1: ExTRI, GEREDB, NTNU curated; PMID 18192274
- PTGS2: ExTRI, NTNU curated, Pavlidis2021, TRRUST; PMID 14688368, 20145033, 21172343, 24127267
- NLK: TRRUST (sign from the factor's usual mode); PMID 15764709
- TF: GEREDB; PMID 11259367
- BCL2: ExTRI, GEREDB, NTNU curated, TFactS, TRRUST; PMID 10626893, 11431352, 12400004, 14523036, 15184887, 15805299, 16048438, 16144938, 17089128, 17997399, 18320073, 18839277 and 17 more
- HAVCR1: ExTRI, NTNU curated; PMID 24158981
- CSF3: ExTRI, NTNU curated (sign from the factor's usual mode); PMID 15664994
- IFNG: CytReg, TRRUST; PMID 12759422, 15522880, 18616672, 26170288
- ABCA1: TRRUST (sign from the factor's usual mode); PMID 19783654
- MAP2K5: ExTRI, NTNU curated, TFactS; PMID 15378007
- CAV1: ExTRI, NTNU curated, Pavlidis2021 (sign from the factor's usual mode); PMID 21622714
- SOX2: GEREDB (sign from the factor's usual mode); PMID 18447642, 20132009
- CDK4: TRRUST; PMID 22218594
- LIF: ExTRI, NTNU curated; PMID 9298977
- IL23A: CytReg, ExTRI, NTNU curated; PMID 19185846
- IL2RA: TFactS, TRRUST; PMID 10068671, 11368440, 24159173
- S1PR1: GEREDB, Pavlidis2021, TRRUST; PMID 21102457
- APCS: GEREDB (sign from the factor's usual mode); PMID 10880233
- IL6 (interleukin 6): CytReg, ExTRI, IntAct, NTNU curated, TRRUST (sign from the factor's usual mode); PMID 10391682, 18616672, 18765795, 19751774, 19797626, 20493732, 20930550, 22105366, 22363173, 22547075, 22927445, 23954444 and 1 more
- IL3RA: ExTRI, GEREDB, NTNU curated (sign from the factor's usual mode); PMID 14698140
- REL: ExTRI (sign from the factor's usual mode); PMID 19185846
- FOXP3: GEREDB, IntAct; PMID 17581589, 18025205, 19448538, 25993445
- FCGR1A: ExTRI, NTNU curated (sign from the factor's usual mode); PMID 8647290
- APLN: ExTRI, NTNU curated; PMID 18818315
- HSP90AA1: ExTRI, NTNU curated; PMID 10440232, 23228483, 9880553
- CRP: DoRothEA-A, ExTRI, HTRI, NTNU curated, TRRUST; PMID 10880233, 12667216, 16116232, 18292576, 18684932, 20978825, 23361365, 8621622, 9566874
- ROR1: ExTRI, NTNU curated, Pavlidis2021, TRRUST; PMID 20686606
- DIO2: ExTRI, NTNU curated; PMID 16728495
- SCGB3A2: ExTRI, NTNU curated; PMID 15485815
- MMP1: ExTRI, NTNU curated, Pavlidis2021, TRRUST; PMID 11665970, 14688368, 16205632, 17460772, 21410405
- EIF5B: TFactS; PMID 16293640
- ABCA3: GEREDB; PMID 18096869
- CFB: TRRUST; PMID 22169226
- RNF149: TFactS; PMID 16293640
- FBXO32: SIGNOR; PMID 22669242
- STS (steroid sulfatase): TRRUST; PMID 21331591
- IRAK3: GEREDB (sign from the factor's usual mode); PMID 17935227
- PRL (prolactin): ExTRI (sign from the factor's usual mode); PMID 7519723
- ACACA (acetyl-CoA carboxylase alpha): GEREDB; PMID 19258740
- FOS: ExTRI, NTNU curated, TFactS, TRRUST; PMID 11685114, 12600988, 12640143, 14737107, 15040450, 16293640, 17204573, 8071311
- TWIST1: ExTRI, NTNU curated, TRRUST; PMID 17909010, 23161342, 23492367, 23623921, 24491388
- BCL6: ExTRI, GEREDB, NTNU curated, TRRUST; PMID 20228272, 23716595
- GKAP1: TFactS; PMID 16293640
- MMP13: GEREDB (sign from the factor's usual mode); PMID 17208315
- NKX2-5: GEREDB (sign from the factor's usual mode); PMID 20522556
- POLR2F: ExTRI (sign from the factor's usual mode); PMID 23024284
- PLSCR1 (phospholipid scramblase 1): TFactS; PMID 16293640
- JUNB: ExTRI, NTNU curated, TRRUST; PMID 10497240, 17204573, 9325164
- PAX2 (paired box 2): GEREDB (sign from the factor's usual mode); PMID 19517575
- MAF: ExTRI, NTNU curated; PMID 15728480
- TLR9: GEREDB (sign from the factor's usual mode); PMID 17935227
- CXCL11: CytReg, ExTRI, NTNU curated; PMID 17202361
- SOCS3: DoRothEA-A, ExTRI, GEREDB, NTNU curated, Pavlidis2021, SIGNOR, TFactS, TRRUST; PMID 10359822, 11159537, 11682619, 11788008, 12565872, 12639901, 14688368, 15184887, 16293640, 16300827, 16709613, 16718380 and 23 more
- CEBPB: ExTRI, GEREDB, NTNU curated, TFactS; PMID 11114305, 16014896, 16293640, 20581311
- ENPP2: ExTRI, NTNU curated (sign from the factor's usual mode); PMID 22140473
- HRAS: GEREDB; PMID 15343391
- AR: GEREDB, TRRUST; PMID 17374439, 23906537
- LEP: ExTRI, NTNU curated, TRRUST; PMID 18242580, 19492417, 23963458
- UBE2G1: ExTRI, NTNU curated; PMID 20965886
- CCND3: GEREDB, TRRUST; PMID 15184887, 16084951, 18310224
- GREB1: ExTRI, NTNU curated, TRRUST (sign from the factor's usual mode); PMID 23056300
- PHB1: ExTRI, NTNU curated, TRRUST (sign from the factor's usual mode); PMID 17324931
- FGF2: ExTRI, GEREDB, NTNU curated, TRRUST; PMID 16527988, 16540670, 21418908, 23086340
- STAT5A: ExTRI (sign from the factor's usual mode); PMID 14973375
- PTPN2: ExTRI (sign from the factor's usual mode); PMID 16431927, 18948751, 20484139
- MIR21: ExTRI (sign from the factor's usual mode); PMID 20813833, 21685938, 22210182, 23416424
- MIF: ExTRI (sign from the factor's usual mode); PMID 24066135
- ITGAM: GEREDB (sign from the factor's usual mode); PMID 10858439
- FTO: ExTRI, NTNU curated (sign from the factor's usual mode); PMID 24345215
- PLK1: ExTRI, NTNU curated, Pavlidis2021, SIGNOR; PMID 22108192
- POU5F1: GEREDB (sign from the factor's usual mode); PMID 20132009
- FLT3 (fms related receptor tyrosine kinase 3): TRRUST; PMID 16418395
- WNT3A: ExTRI (sign from the factor's usual mode); PMID 23056515
- ETV6: TRRUST; PMID 15229229
- SOCS2: ExTRI, NTNU curated; PMID 22291912
- MDC1: TRRUST (sign from the factor's usual mode); PMID 20804538
- HGF: ExTRI, GEREDB, NTNU curated, SIGNOR, TRRUST; PMID 11278729, 12168776, 14647442, 16407846, 17967179, 18835816, 23954444
- NPPA: ExTRI, NTNU curated; PMID 18537819
- SOX6: ExTRI, NTNU curated; PMID 21094641, 24066135
- SLC25A5: ExTRI (sign from the factor's usual mode); PMID 16601104
- LCAT: GEREDB, TRRUST; PMID 12032172
- CISH: TRRUST; PMID 14630083
- CTNNB1: ExTRI, HTRI, NTNU curated, Pavlidis2021; PMID 20830236
- STAT3: ExTRI, NTNU curated, TFactS; PMID 10660304, 10959419, 11104795, 11120780, 12640143, 14498832, 15284113, 15688401, 15705894, 16061651, 16293640, 16516862 and 22 more
- MAPK8: ExTRI (sign from the factor's usual mode); PMID 10727406
- JAK2 (Janus kinase 2): TRRUST; PMID 17151100, 19783654
- BIRC3: TFactS; PMID 16048438
- MBD1 (methyl-CpG binding domain protein 1): TFactS; PMID 16293640
- NANOG: ExTRI, NTNU curated, TRRUST; PMID 16801560, 21689689, 24462277
- GABPA: GEREDB (sign from the factor's usual mode); PMID 17194449
- TP63: ExTRI, NTNU curated, TRRUST; PMID 18198175
- MED1: ExTRI (sign from the factor's usual mode); PMID 17344214
- FAAH: ExTRI, NTNU curated, TRRUST; PMID 12556536, 15606754
- SKP2: ExTRI, NTNU curated, Pavlidis2021; PMID 22252296
- CXCL2: ExTRI, NTNU curated; PMID 23024284
- PIAS3: ExTRI, TRRUST; PMID 11071847, 12804609, 14630083, 16368885, 19201870, 19608614, 21519923, 23959540
- MXD1: NTNU curated (sign from the factor's usual mode); PMID 18203738
- WASF3: ExTRI, NTNU curated; PMID 23677069
- REG3A: GEREDB (sign from the factor's usual mode); PMID 17065390
- MYC: ExTRI, NTNU curated, TFactS, TRRUST; PMID 10464281, 15184887, 15469392, 17204573, 17959148, 18184402, 19259613, 19289167, 20067773, 20581311, 20654581, 21573184 and 4 more
- NR3C1: ExTRI (sign from the factor's usual mode); PMID 20155810
- BATF: ExTRI, GEREDB, NTNU curated; PMID 12444555, 21296860
- BCL3: ExTRI, NTNU curated, TFactS; PMID 16293640, 16732314
- LPIN1: ExTRI, NTNU curated (sign from the factor's usual mode); PMID 19434369
- XBP1: TFactS; PMID 16293640
- ADAMTS4: GEREDB (sign from the factor's usual mode); PMID 17208315
- HIF1A: ExTRI, NTNU curated, TRRUST; PMID 16007214, 17597020, 18644974, 19265129, 20924113, 23991099
- NDUFA13: ExTRI (sign from the factor's usual mode); PMID 12628925, 21827581
- RGS7: ExTRI, NTNU curated; PMID 18976543
- CDC25A (cell division cycle 25A): ExTRI, NTNU curated (sign from the factor's usual mode); PMID 15677471
- PROS1: ExTRI, NTNU curated, TRRUST (sign from the factor's usual mode); PMID 16840717
- KRT17: ExTRI, NTNU curated, SIGNOR, TRRUST; PMID 21796151
- APEX1: GEREDB; PMID 14523036
- IGF2: GEREDB (sign from the factor's usual mode); PMID 18835816
- CXCL8: CytReg, ExTRI, GOA, NTNU curated, TRRUST; PMID 17726017, 18524891, 31886314
- MUC4: ExTRI, NTNU curated, TRRUST; PMID 15485908, 18573283
- TRPC6: GEREDB; PMID 12529250
- IGFBP2: Pavlidis2021 (sign from the factor's usual mode); PMID 23295773
- MAD1L1: ExTRI, NTNU curated (sign from the factor's usual mode); PMID 21345218
- ANXA1: Pavlidis2021 (sign from the factor's usual mode); PMID 23295773

Repressed targets (45):
- LGALS3BP (galectin 3 binding protein): ExTRI, NTNU curated, TRRUST; PMID 18594176
- OAS1 (2'-5'-oligoadenylate synthetase 1): TRRUST; PMID 18550668
- IL4 (interleukin 4): CytReg; PMID 21398617
- DDIT3 (DNA damage inducible transcript 3): TRRUST; PMID 23288901
- RECK (reversion inducing cysteine rich protein with kazal motifs): ExTRI, NTNU curated; PMID 23820254
- FAS (Fas cell surface death receptor): GEREDB, TRRUST; PMID 15223310, 16651438, 22313388
- TP53 (tumor protein p53): ExTRI, NTNU curated, Pavlidis2021, TRRUST; PMID 16107692, 20043094, 23874455
- GSK3B (glycogen synthase kinase 3 beta): GEREDB; PMID 18268048
- PPARGC1A (PPARG coactivator 1 alpha): GEREDB; PMID 14716305
- TNF (tumor necrosis factor): CytReg, ExTRI, GEREDB, GOA, NTNU curated; PMID 11028563, 14688368, 16889627, 17194701, 17383969, 20493732, 20706987, 21810609, 31886314
- SREBF1 (sterol regulatory element binding transcription factor 1): ExTRI, GEREDB, NTNU curated; PMID 15240880, 15913829, 16226915, 19233843, 19913854
- TYK2 (tyrosine kinase 2): ExTRI, TRRUST; PMID 16959875, 18550668
- BAD (BCL2 associated agonist of cell death): ExTRI, NTNU curated; PMID 21730069
- CCN2 (cellular communication network factor 2): TRRUST; PMID 21245987
- HMGB1 (high mobility group box 1): GEREDB; PMID 17172981
- IL12B (interleukin 12B): CytReg, ExTRI, NTNU curated; PMID 15251981
- DAPK1 (death associated protein kinase 1): ExTRI, NTNU curated; PMID 23438478, 24217921
- REN (renin): ExTRI, GEREDB, NTNU curated; PMID 16959849
- NOS3 (nitric oxide synthase 3): ExTRI, HTRI, NTNU curated; PMID 16887796, 19118090, 19754268, 21611796
- PAX3 (paired box 3): TRRUST; PMID 19074888
- BMPR2 (bone morphogenetic protein receptor type 2): ExTRI, GEREDB, NTNU curated; PMID 19390056
- RB1 (RB transcriptional corepressor 1): ExTRI, Pavlidis2021; PMID 15677471, 23874455
- ACOX1 (acyl-CoA oxidase 1): GEREDB; PMID 19258740
- PGF (placental growth factor): ExTRI, NTNU curated, TRRUST; PMID 23042533
- HBG1 (hemoglobin subunit gamma 1): ExTRI, NTNU curated; PMID 11856732, 19447160
- FGF1 (fibroblast growth factor 1): TRRUST; PMID 14673954
- PTPN6 (protein tyrosine phosphatase non-receptor type 6): ExTRI, NTNU curated, TRRUST; PMID 14630083, 15870198, 16825495, 18331586, 21792937, 24058781
- G6PC1 (glucose-6-phosphatase catalytic subunit 1): ExTRI, NTNU curated; PMID 19264844
- TNFRSF10B (TNF receptor superfamily member 10b): TRRUST; PMID 19351839
- MYB (MYB proto-oncogene, transcription factor): NTNU curated; PMID 9325164
- RHO (rhodopsin): GEREDB; PMID 15207851
- LTBP1 (latent transforming growth factor beta binding protein 1): TRRUST; PMID 22814105
- GADD45G (growth arrest and DNA damage inducible gamma): ExTRI, NTNU curated; PMID 23681230
- TIMP3 (TIMP metallopeptidase inhibitor 3): ExTRI, NTNU curated; PMID 23078099
- MICA (MHC class I polypeptide-related sequence A): ExTRI, NTNU curated, Pavlidis2021, TRRUST; PMID 21257710, 23686482
- GADD45B (growth arrest and DNA damage inducible beta): ExTRI, NTNU curated; PMID 23939942
- FASLG (Fas ligand): ExTRI, NTNU curated; PMID 21730069
- TMEFF2 (transmembrane protein with EGF like and two follistatin like domains 2): Pavlidis2021; PMID 24996057
- CST3 (cystatin C): GEREDB; PMID 16286017
- NOSTRIN (nitric oxide synthase trafficking): ExTRI, NTNU curated; PMID 21183735
- BECN1 (beclin 1): ExTRI, NTNU curated; PMID 24760274
- UCP2 (uncoupling protein 2): TRRUST; PMID 21344490
- USP7 (ubiquitin specific peptidase 7): ExTRI, NTNU curated, TRRUST; PMID 22750444
- NDN (necdin, MAGE family member): ExTRI, NTNU curated; PMID 22046235
- VDR (vitamin D receptor): TRRUST; PMID 23424038
